TOM1L2: innate immunity interactions
Curated in InnateDB. Organism: Homo sapiens.

APP physically associates with TOM1L2 (physical association). protein array, PMID 21832049